Reactions of EC class 1.14.19 outside named pathways (BKMS-react) (part 1 of 2)

- acyl-CoA 11-(E)-desaturase (EC 1.14.19.24): an acyl-CoA + 2 ferrocytochrome b5 + O2 + 2 H+ = an (11E)-enoyl-CoA + 2 ferricytochrome b5 + 2 H2O
   note: natural substrates, generic, protein
   ids: MetaCyc RXN-16428; BRENDA BR29157
- acyl-CoA 11-(Z)-desaturase (EC 1.14.19.5): an acyl-CoA + 2 ferrocytochrome b5 + O2 + 2 H+ = an (11Z)-enoyl-CoA + 2 ferricytochrome b5 + 2 H2O
   note: natural substrates, generic, protein
   ids: MetaCyc 1.14.19.5-RXN; BRENDA BR29158
- DELTA7-sterol 5(6)-desaturase (EC 1.14.19.20): a DELTA7-sterol + 2 ferrocytochrome b5 + O2 + 2 H+ = a DELTA5,7-sterol + 2 ferricytochrome b5 + 2 H2O
   note: natural substrates, protein
   ids: MetaCyc RXN-16378; BRENDA BR36838,BS432755
- 7-chloro-L-tryptophan 6-halogenase (EC 1.14.19.60): 7-chloro-L-tryptophan + FADH2 + chloride + O2 + H+ = 6,7-dichloro-L-tryptophan + FAD + 2 H2O
   note: natural substrates
   ids: MetaCyc RXN-19122; BRENDA BR51090
- tryptophan 6-halogenase (EC 1.14.19.59); 7-chloro-L-tryptophan 6-halogenase (EC 1.14.19.60): L-tryptophan + FADH2 + chloride + O2 + H+ = 6-chloro-L-tryptophan + FAD + 2 H2O
   note: natural substrates
   ids: MetaCyc RXN-19121; BRENDA BR51091
- tryptophan 6-halogenase (EC 1.14.19.59): D-tryptophan + FADH2 + chloride + O2 + H+ = 6-chloro-D-tryptophan + FAD + 2 H2O
   note: natural substrates
   ids: MetaCyc RXN-19634; BRENDA BR51092
- tryptophan 5-halogenase (EC 1.14.19.58): L-tryptophan + FADH2 + chloride + O2 + H+ = 5-chloro-L-tryptophan + FAD + 2 H2O
   note: natural substrates
   ids: MetaCyc RXN-11104; BRENDA BR51093
- sphingolipid 8-(E)-desaturase (EC 1.14.19.18): a (4E)-sphing-4-enine ceramide + 2 ferrocytochrome b5 + O2 + 2 H+ = a (4E,8E)-sphing-4,8-dienine ceramide + 2 ferricytochrome b5 + 2 H2O
   note: natural substrates, generic, protein
   ids: MetaCyc RXN-16374; BRENDA BR51369
- sphingolipid 10-desaturase (EC 1.14.19.19): a (4E,8E)-sphinga-4,8-dienine ceramide + 2 ferrocytochrome b5 + O2 + 2 H+ = a (4E,8E,10E)-sphinga-4,8,10-trienine ceramide + 2 ferricytochrome b5 + 2 H2O
   note: natural substrates, generic, protein
   ids: MetaCyc RXN-16338; BRENDA BR51370
- sn-2 palmitoyl-lipid 9-desaturase (EC 1.14.19.27): a 1-acyl-2-palmitoyl-[glycerolipid] + 2 reduced ferredoxin [iron-sulfur] cluster + O2 + 2 H+ = a 1-acyl-2-palmitoleoyl-[glycerolipid] + 2 oxidized ferredoxin [iron-sulfur] cluster + 2 H2O
   note: natural substrates, generic, protein
   ids: MetaCyc RXN-16388; BRENDA BR51375
- sn-1 stearoyl-lipid 9-desaturase (EC 1.14.19.28): a 1-stearoyl-2-acyl-[glycerolipid] + 2 reduced ferredoxin [iron-sulfur] cluster + O2 + 2 H+ = a 1-oleoyl-2-acyl-[glycerolipid] + 2 oxidized ferredoxin [iron-sulfur] cluster + 2 H2O
   note: natural substrates, generic, protein
   ids: MetaCyc RXN-16387; BRENDA BR51376
- palmitoyl-CoA 14-(E/Z)-desaturase (EC 1.14.19.32): palmitoyl-CoA + 2 ferrocytochrome b5 + O2 + 2 H+ = (14E)-hexadec-14-enoyl-CoA + 2 ferricytochrome b5 + 2 H2O
   note: natural substrates, protein
   ids: MetaCyc RXN-16230; BRENDA BR51383
- palmitoyl-CoA 14-(E/Z)-desaturase (EC 1.14.19.32): palmitoyl-CoA + 2 ferrocytochrome b5 + O2 + 2 H+ = (14Z)-hexadec-14-enoyl-CoA + 2 ferricytochrome b5 + 2 H2O
   note: natural substrates, protein
   ids: MetaCyc RXN-16231; BRENDA BR51384
- sn-1 acyl-lipid omega-3 desaturase (ferredoxin) (EC 1.14.19.36): a 1-gamma-linolenoyl-2-acyl-[glycerolipid] + 2 reduced ferredoxin [iron-sulfur] cluster + O2 + 2 H+ = a 1-stearidonoyl-2-acyl-[glycerolipid] + 2 oxidized ferredoxin [iron-sulfur] cluster + 2 H2O
   note: natural substrates, generic, protein
   ids: MetaCyc RXN-16993; BRENDA BR51391
- sn-1 acyl-lipid omega-3 desaturase (ferredoxin) (EC 1.14.19.36): a 1-linoleoyl-2-acyl-[glycerolipid] + 2 reduced ferredoxin [iron-sulfur] cluster + O2 + 2 H+ = a 1-alpha-linolenoyl-2-acyl-[glycerolipid] + 2 oxidized ferredoxin [iron-sulfur] cluster + 2 H2O
   note: natural substrates, generic, protein
   ids: MetaCyc RXN-16994; BRENDA BR51392
- tert-amyl alcohol desaturase (EC 1.14.19.48): tert-amyl alcohol + NADPH + H+ + O2 = isoprenyl alcohol + NADP+ + 2 H2O
   note: natural substrates
   ids: MetaCyc RXN-17619; BRENDA BR51836
- all-trans-retinol 3,4-desaturase (EC 1.14.19.53): all-trans-retinol + 2 reduced adrenodoxin + 2 H+ + O2 = all-trans-3,4-didehydroretinol + 2 oxidized adrenodoxin + 2 H2O
   note: natural substrates, generic
   ids: MetaCyc RXN-18778; BRENDA BR52311
- 4-hydroxybenzoate brominase (decarboxylating) (EC 1.14.19.55): 4-hydroxybenzoate + 2 NADPH + 2 bromide + 2 O2 + 2 H+ = 2,4-dibromophenol + 2 NADP+ + CO2 + 4 H2O
   note: natural substrates
   ids: MetaCyc RXN-19063; BRENDA BR52351
- 4-hydroxybenzoate brominase (decarboxylating) (EC 1.14.19.55): 3,4-dihydroxybenzoate + 2 NADPH + 2 bromide + 2 O2 + 2 H+ = 3,5-dibromobenzene-1,2-diol + 2 NADP+ + CO2 + 4 H2O
   note: natural substrates
   ids: MetaCyc RXN-19114; BRENDA BR52354
- decanoyl-[acyl-carrier protein] acetylenase (EC 1.14.19.78): decanoyl-[acyl-carrier protein] + 4 reduced ferredoxin [iron-sulfur] cluster + 2 O2 + 4 H+ = dec-9-ynoyl-[acyl-carrier protein] + 4 oxidized ferredoxin [iron-sulfur] cluster + 4 H2O
   note: natural substrates, generic, protein
   ids: MetaCyc RXN-21398; BRENDA BR53220
- acyl-lipid omega-6 desaturase (cytochrome b5) (EC 1.14.19.22): 1-acyl-2-oleoyl-sn-glycero-3-phosphocholine + ferrocytochrome b5 + O2 + H+ = 1-acyl-2-linoleoyl-sn-glycero-3-phosphocholine + ferricytochrome b5 + H2O
   note: natural substrates, generic, protein
   ids: MetaCyc PHOSPHATIDYLCHOLINE-DESATURASE-RXN; BRENDA BS258515
-  (EC 1.14.19); stearoyl-CoA 9-desaturase (EC 1.14.19.1);  (EC 1.14.19.M26): Stearoyl-CoA + NADPH + H+ + Oxygen <=> Oleoyl-CoA + NADP+ + 2 H2O
   note: natural substrates
   ids: MetaCyc RXN-20779; BRENDA BS287600
- stearoyl-CoA 9-desaturase (EC 1.14.19.1);  (EC 1.14.19.M26): palmitoyl-CoA + NADPH + dioxygen + H+ = palmitoleoyl-CoA + NADP+ + H2O
   note: natural substrates
   ids: MetaCyc RXN-20780; BRENDA BS389512
- pseudobaptigenin synthase (EC 1.14.19.63): pratensein + [reduced NADPH-hemoprotein reductase] + O2 = 5-hydroxypseudobaptigenin + [oxidized NADPH-hemoprotein reductase] + 2 H2O
   note: natural substrates, generic, protein
   ids: BRENDA BR49423
- acyl-[acyl-carrier-protein] 4-desaturase (EC 1.14.19.11): palmitoyl-[acyl-carrier protein] + 2 reduced ferredoxin [iron-sulfur] cluster + O2 + 2 H+ = (4Z)-hexadec-4-enoyl-[acyl-carrier protein] + 2 oxidized ferredoxin [iron-sulfur] cluster + 2 H2O
   note: natural substrates, generic, protein
   ids: BRENDA BR51361
- acyl-lipid omega-(9-4) desaturase (EC 1.14.19.12): linoleoyl-[glycerolipid] + 2 ferrocytochrome b5 + O2 + 2 H+ = pinolenoyl-[glycerolipid] + 2 ferricytochrome b5 + 2 H2O
   note: natural substrates, protein
   ids: BRENDA BR51362
- acyl-lipid omega-(9-4) desaturase (EC 1.14.19.12): alpha-linolenoyl-[glycerolipid] + 2 ferrocytochrome b5 + O2 + 2 H+ = coniferonoyl-[glycerolipid] + 2 ferricytochrome b5 + 2 H2O
   note: natural substrates, protein
   ids: BRENDA BR51363
- acyl-CoA 15-desaturase (EC 1.14.19.13): (9Z,12Z)-hexadeca-9,12-dienoyl-CoA + reduced acceptor + O2 = (9Z,12Z,15Z)-hexadeca-9,12,15-trienoyl-CoA + acceptor + 2 H2O
   note: natural substrates, generic
   ids: BRENDA BR51364
- acyl-lipid omega-3 desaturase (cytochrome b5) (EC 1.14.19.25): a linoleoyl-[glycerolipid] + 2 ferrocytochrome b5 + O2 + 2 H+ = an alpha-linolenoyl-[glycerolipid] + 2 ferricytochrome b5 + 2 H2O
   note: natural substrates, protein
   ids: BRENDA BR51374,BS432834
- sphingolipid 8-(E/Z)-desaturase (EC 1.14.19.29): a (4R)-4-hydroxysphinganine ceramide + 2 ferrocytochrome b5 + O2 + 2 H+ = a (4R,8E)-4-hydroxysphing-8-enine ceramide + 2 ferricytochrome b5 + 2 H2O
   note: natural substrates, generic, protein
   ids: BRENDA BR51377
- sphingolipid 8-(E/Z)-desaturase (EC 1.14.19.29): a (4R)-4-hydroxysphinganine ceramide + 2 ferrocytochrome b5 + O2 + 2 H+ = a (4R,8Z)-4-hydroxysphing-8-enine ceramide + 2 ferricytochrome b5 + 2 H2O
   note: natural substrates, generic, protein
   ids: BRENDA BR51378
- acyl-CoA 5-desaturase (EC 1.14.19.37): (11Z,14Z)-icosa-11,14-dienoyl-CoA + reduced acceptor + O2 = (5Z,11Z,14Z)-icosa-5,11,14-trienoyl-CoA + acceptor + 2 H2O
   note: natural substrates, generic
   ids: BRENDA BR51500
- acyl-CoA 5-desaturase (EC 1.14.19.37): (11Z,14Z,17Z)-icosa-11,14,17-trienoyl-CoA + reduced acceptor + O2 = (5Z,11Z,14Z,17Z)-icosa-5,11,14,17-tetraenoyl-CoA + acceptor + 2 H2O
   note: natural substrates, generic
   ids: BRENDA BR51501
- (-)-pluviatolide synthase (EC 1.14.19.72): (-)-matairesinol + [reduced NADPH-hemoprotein reductase] + O2 = (-)-pluviatolide + [oxidized NADPH-hemoprotein reductase] + 2 H2O
   note: natural substrates, generic, protein
   ids: BRENDA BR51591
- (S)-stylopine synthase (EC 1.14.19.64); (S)-cheilanthifoline synthase (EC 1.14.19.65); (S)-nandinine synthase (EC 1.14.19.73): (S)-scoulerine + [reduced NADPH-hemoprotein reductase] + O2 = (S)-nandinine + [oxidized NADPH-hemoprotein reductase] + 2 H2O
   note: natural substrates, generic, protein
   ids: BRENDA BR51746
- noroxomaritidine synthase (EC 1.14.19.50): 4'-O-methylnorbelladine + [reduced NADPH-hemoprotein reductase] + O2 = (4aR,10bS)-noroxomaritidine + [oxidized NADPH-hemoprotein reductase] + 2 H2O
   note: natural substrates, generic, protein
   ids: BRENDA BR51838
- noroxomaritidine synthase (EC 1.14.19.50): 4'-O-methylnorbelladine + [reduced NADPH-hemoprotein reductase] + O2 = (4aS,10bR)-noroxomaritidine + [oxidized NADPH-hemoprotein reductase] + 2 H2O
   note: natural substrates, generic, protein
   ids: BRENDA BR51839
- camalexin synthase (EC 1.14.19.52): 2-(L-cystein-S-yl)-2-(1H-indol-3-yl)acetonitrile + 2 [reduced NADPH-hemoprotein reductase] + 2 O2 = camalexin + hydrogen cyanide + CO2 + 2 [oxidized NADPH-hemoprotein reductase] + 4 H2O
   note: natural substrates, generic, protein
   ids: BRENDA BR52149
- camalexin synthase (EC 1.14.19.52): 2-(L-cystein-S-yl)-2-(1H-indol-3-yl)acetonitrile + [reduced NADPH-hemoprotein reductase] + O2 = (R)-dihydrocamalexate + hydrogen cyanide + [oxidized NADPH-hemoprotein reductase] + 2 H2O
   note: natural substrates, generic, protein
   ids: BRENDA BR52150
- camalexin synthase (EC 1.14.19.52): (R)-dihydrocamalexate + [reduced NADPH-hemoprotein reductase] + O2 = camalexin + CO2 + [oxidized NADPH-hemoprotein reductase] + 2 H2O
   note: natural substrates, generic, protein
   ids: BRENDA BR52151
- (+)-piperitol/(+)-sesamin synthase (EC 1.14.19.74): (+)-pinoresinol + [reduced NADPH-hemoprotein reductase] + O2 = (+)-piperitol + [oxidized NADPH-hemoprotein reductase] + 2 H2O
   note: natural substrates, generic, protein
   ids: BRENDA BR52469
- (+)-piperitol/(+)-sesamin synthase (EC 1.14.19.74): (+)-piperitol + [reduced NADPH-hemoprotein reductase] + O2 = (+)-sesamin + [oxidized NADPH-hemoprotein reductase] + 2 H2O
   note: natural substrates, generic, protein
   ids: BRENDA BR52470
- very-long-chain acyl-lipid omega-9 desaturase (EC 1.14.19.75): 1-hexacosanoyl-2-acyl-[phosphoglycerolipid] + 2 ferrocytochrome b5 + O2 + 2 H+ = 1-[(17Z)-hexacos-17-enoyl]-2-acyl-[phosphoglycerolipid] + 2 ferricytochrome b5 + 2 H2O
   note: natural substrates, generic, protein
   ids: BRENDA BR52528
- very-long-chain acyl-lipid omega-9 desaturase (EC 1.14.19.75): 1-tetracosanoyl-2-acyl-[phosphoglycerolipid] + 2 ferrocytochrome b5 + O2 + 2 H+ = 1-[(15Z)-tetracos-15-enoyl]-2-acyl-[phosphoglycerolipid] + 2 ferricytochrome b5 + 2 H2O
   note: natural substrates, generic, protein
   ids: BRENDA BR52529
- flavone synthase II (EC 1.14.19.76): a flavanone + [reduced NADPH-hemoprotein reductase] + O2 = a flavone + [oxidized NADPH-hemoprotein reductase] + 2 H2O
   note: natural substrates, generic, protein
   ids: BRENDA BR52570
- 3beta,22alpha-dihydroxysteroid 3-dehydrogenase (EC 1.14.19.79): 6-deoxoteasterone + [reduced NADPH-hemoprotein reductase] + O2 = 3-dehydro-6-deoxoteasterone + [oxidized NADPH-hemoprotein reductase] + 2 H2O
   note: natural substrates, generic, protein
   ids: BRENDA BR53420
- flavone synthase II (EC 1.14.19.76): eriodictyol + [reduced NADPH-hemoprotein reductase] + O2 = luteolin + [oxidized NADPH-hemoprotein reductase] + H2O
   note: natural substrates, generic, protein
   ids: BRENDA BS373155
- sterol 22-desaturase (EC 1.14.19.41): 24-epi-Campesterol + NADPH + H+ + Oxygen <=> Brassicasterol + NADP+ + 2 H2O
   note: natural substrates
   ids: BRENDA BS433222
- flavone synthase II (EC 1.14.19.76): liquiritigenin + [reduced NADPH-hemoprotein reductase] + O2 = 7,4'-dihydroxyflavone + [oxidized NADPH-hemoprotein reductase] + 2 H2O
   note: natural substrates, generic, protein
   ids: BRENDA BS446301
- flavone synthase II (EC 1.14.19.76): naringenin + [reduced NADPH-hemoprotein reductase] + O2 = apigenin + [oxidized NADPH-hemoprotein reductase] + 2 H2O
   note: natural substrates, generic, protein
   ids: BRENDA BS446316
- acyl-CoA 6-desaturase (EC 1.14.19.3): Palmitoyl-CoA + 2 Ferrocytochrome b5 + Oxygen + 2 H+ <=> Sapienoyl-CoA + 2 Ferricytochrome b5 + 2 H2O
   note: natural substrates, protein
   ids: MetaCyc RXN-16065
-  (EC 1.14.19); acyl-CoA 15-desaturase (EC 1.14.19.13): Linoleoyl-CoA + 2 Ferrocytochrome b5 + Oxygen + 2 H+ <=> (9Z,12Z,15Z)-Octadecatrienoyl-CoA + 2 Ferricytochrome b5 + 2 H2O
   note: natural substrates, protein
   ids: MetaCyc RXN-16228
-  (EC 1.14.19): (S)-beta-Tyrosyl-[pcp] + FADH2 + Cl- + Oxygen + H+ <=> (S)-3-Chloro-beta-tyrosyl-[pcp] + FAD + 2 H2O
   note: natural substrates
   ids: 
-  (EC 1.14.19): (R)-2-Aza-beta-tyrosyl-[pcp] + FADH2 + Cl- + Oxygen + H+ <=> (R)-2-Aza-3-chloro-beta-tyrosyl-[pcp] + FAD + 2 H2O
   note: natural substrates
   ids: 
- 1H-pyrrole-2-carbonyl-[peptidyl-carrier protein] chlorinase (EC 1.14.19.56): Pyrrole-2-carbonyl-[pcp] + FADH2 + Cl- + Oxygen <=> 5-Chloro-1H-pyrrole-2-carbonyl-[peptidyl-carrier protein] + FAD + 2 H2O
   note: natural substrates, protein
   ids: 
- 1H-pyrrole-2-carbonyl-[peptidyl-carrier protein] chlorinase (EC 1.14.19.56): 5-Chloro-1H-pyrrole-2-carbonyl-[peptidyl-carrier protein] + FADH2 + Cl- + Oxygen <=> 4,5-Dichloro-1H-pyrrole-2-carbonyl-[peptidyl-carrier protein] + FAD + 2 H2O
   note: natural substrates, protein
   ids: 
- 1H-pyrrole-2-carbonyl-[peptidyl-carrier protein] brominase (EC 1.14.19.57): Pyrrole-2-carbonyl-[pcp] + FADH2 + Bromide + Oxygen <=> 5-Bromo-1H-pyrrole-2-carbonyl-[peptidyl-carrier protein] + FAD + 2 H2O
   note: natural substrates, protein
   ids: 
- 1H-pyrrole-2-carbonyl-[peptidyl-carrier protein] brominase (EC 1.14.19.57): 5-Bromo-1H-pyrrole-2-carbonyl-[peptidyl-carrier protein] + FADH2 + Bromide + Oxygen <=> 4,5-Dibromo-1H-pyrrole-2-carbonyl-[peptidyl-carrier protein] + FAD + 2 H2O
   note: natural substrates, protein
   ids: 
- 1H-pyrrole-2-carbonyl-[peptidyl-carrier protein] brominase (EC 1.14.19.57): 4,5-Dibromo-1H-pyrrole-2-carbonyl-[peptidyl-carrier protein] + FADH2 + Bromide + Oxygen <=> 3,4,5-Tribromo-1H-pyrrole-2-carbonyl-[peptidyl-carrier protein] + FAD + 2 H2O
   note: natural substrates, protein
   ids: 
- 1H-pyrrole-2-carbonyl-[peptidyl-carrier protein] brominase (EC 1.14.19.57): Pyrrole-2-carbonyl-[pcp] + 3 FADH2 + 3 Bromide + 3 Oxygen <=> 3,4,5-Tribromo-1H-pyrrole-2-carbonyl-[peptidyl-carrier protein] + 3 FAD + 6 H2O
   note: natural substrates, protein
   ids: 
- acyl-CoA 6-desaturase (EC 1.14.19.3): Oleoyl-CoA + 2 Ferrocytochrome b5 + Oxygen + 2 H+ <=> (6Z,9Z)-Octadecadienoyl-CoA + 2 Ferricytochrome b5 + 2 H2O
   note: natural substrates, protein
   ids: 
- acyl-CoA 6-desaturase (EC 1.14.19.3): Icosenoyl-CoA + 2 Ferrocytochrome b5 + Oxygen + 2 H+ <=> (8Z,11Z)-Icosadienoyl-CoA + 2 Ferricytochrome b5 + 2 H2O
   note: natural substrates, protein
   ids: 
- acyl-CoA (8-3)-desaturase (EC 1.14.19.44): (8Z,11Z)-Icosadienoyl-CoA + 2 Ferrocytochrome b5 + Oxygen + 2 H+ <=> (5Z,8Z,11Z)-Icosatrienoyl-CoA + 2 Ferricytochrome b5 + 2 H2O
   note: natural substrates, protein
   ids: 
-  (EC 1.14.19): Squalene + 2 Ferrocytochrome b5 + Oxygen + 2 H+ <=> (S)-2,3-Epoxysqualene + 2 Ferricytochrome b5 + H2O
   note: natural substrates, protein
   ids: 
- decanoyl-[acyl-carrier protein] acetylenase (EC 1.14.19.78): Decanoyl-[acp] + 4 Reduced ferredoxin + 2 Oxygen + 4 H+ <=> Dec-9-ynoyl-[acyl-carrier protein] + 4 Reduced ferredoxin + 4 H2O
   note: natural substrates, generic, protein
   ids: 
- 3beta,22alpha-dihydroxysteroid 3-dehydrogenase (EC 1.14.19.79): (22R,23R)-22,23-dihydroxycampesterol + dioxygen + reduced [NADPH-hemoprotein reductase] = (22R,23R)-22,23-dihydroxy-campest-4-en-3-one + H2O + oxidized [NADPH-hemoprotein reductase]
   note: natural substrates, generic, protein
   ids: MetaCyc RXN-11533
- pseudobaptigenin synthase (EC 1.14.19.63): pratensein + reduced [NADPH-hemoprotein reductase] + dioxygen = 5-hydroxy-pseudobaptigenin + oxidized [NADPH-hemoprotein reductase] + H2O
   note: natural substrates, generic, protein
   ids: MetaCyc RXN-11547
- sn-1 stearoyl-lipid 9-desaturase (EC 1.14.19.28): 1-stearoyl-2-palmitoyl-sn-glycerol + reduced ferredoxin [iron-sulfur] cluster + dioxygen + H+ = 1-oleoyl-2-palmitoyl-sn-glycerol + oxidized ferredoxin [iron-sulfur] cluster + H2O
   note: natural substrates, generic, protein
   ids: MetaCyc RXN-16028
- acyl-lipid omega-3 desaturase (cytochrome b5) (EC 1.14.19.25): [glycerolipid]-gamma-linolenate + dioxygen + ferrocytochrome b5 + H+ = [glycerolipid]-stearidonate + H2O + ferricytochrome b5
   note: natural substrates, protein
   ids: MetaCyc RXN-16040
- palmitoyl-[glycerolipid] 7-desaturase (EC 1.14.19.42): 1-acyl,2-palmitoyl-monogalactosyldiacylglycerol + dioxygen + reduced ferredoxin [iron-sulfur] cluster + H+ = 1-acyl,2-(7Z)-hexadecenoate-monogalactosyldiacylglycerol + H2O + oxidized ferredoxin [iron-sulfur] cluster
   note: natural substrates, generic, protein
   ids: MetaCyc RXN-16050
- acyl-lipid (n+3)-(Z)-desaturase (ferredoxin) (EC 1.14.19.23): 1-acyl,2-(7Z)-hexadecenoate-monogalactosyldiacylglycerol + reduced ferredoxin [iron-sulfur] cluster + dioxygen + H+ = (7Z,10Z)-hexadecadienoate-sn2-monogalactosyldiacylglycerol + oxidized ferredoxin [iron-sulfur] cluster + H2O
   note: natural substrates, generic, protein
   ids: MetaCyc RXN-16051
- sn-2 acyl-lipid omega-3 desaturase (ferredoxin) (EC 1.14.19.35): (7Z,10Z)-hexadecadienoate-sn2-monogalactosyldiacylglycerol + dioxygen + reduced ferredoxin [iron-sulfur] cluster + H+ = (7Z,10Z,13Z)-sn2-monogalactosyldiacylglycerol + H2O + oxidized ferredoxin [iron-sulfur] cluster
   note: natural substrates, generic, protein
   ids: MetaCyc RXN-16052
- palmitoyl-[glycerolipid] 3-(E)-desaturase (EC 1.14.19.43): [glycerolipid]-palmitate + dioxygen + reduced ferredoxin [iron-sulfur] cluster + H+ = [glycerolipid]-(3E)-hexadec-3-enoate + H2O + oxidized ferredoxin [iron-sulfur] cluster
   note: natural substrates, generic, protein
   ids: MetaCyc RXN-16053
- acyl-lipid (7-3)-desaturase (EC 1.14.19.31): [glycerolipid]-adrenate + dioxygen + ferrocytochrome b5 + H+ = [glycerolipid]-(4Z,7Z,10Z,13Z,16Z)-docosapentaenoate + ferricytochrome b5 + H2O
   note: natural substrates, protein
   ids: MetaCyc RXN-16111
- DELTA12 acyl-lipid conjugase (11E,13E-forming) (EC 1.14.19.33): [glycerolipid]-gamma-linolenate + dioxygen + ferrocytochrome b5 + H+ = [glycerolipid]-alpha-parinarate + H2O + ferricytochrome b5
   note: natural substrates, protein
   ids: MetaCyc RXN-16159
- acyl-lipid (9+3)-(E)-desaturase (EC 1.14.19.34): [glycerolipid]-palmitoleate + dioxygen + ferrocytochrome b5 + H+ = [glycerolipid]-(9Z,12E)-hexadecadienoate + H2O + ferricytochrome b5
   note: natural substrates, protein
   ids: MetaCyc RXN-16163
- very-long-chain acyl-lipid omega-9 desaturase (EC 1.14.19.75): 1-tetracosanoyl-2-acyl-[phosphoglyceride] + dioxygen + ferrocytochrome b5 + H+ = 1-[(15Z)-tetracos-15-enoyl]-2-acyl-[phosphoglyceride] + H2O + ferricytochrome b5
   note: natural substrates, generic, protein
   ids: MetaCyc RXN-16237
- very-long-chain acyl-lipid omega-9 desaturase (EC 1.14.19.75): 1-hexacosanoyl-2-acyl-[phosphoglyceride] + dioxygen + ferrocytochrome b5 + H+ = 1-[(17Z)-hexacos-17-enoyl]-2-acyl-[phosphoglyceride] + H2O + ferricytochrome b5
   note: natural substrates, generic, protein
   ids: MetaCyc RXN-16238
- sphingolipid 8-(E/Z)-desaturase (EC 1.14.19.29): phytoceramide + dioxygen + ferrocytochrome b5 + H+ = (8Z)-4-hydroxy-sphing-8-enine-ceramide + ferricytochrome b5 + H2O
   note: natural substrates, generic, protein
   ids: MetaCyc RXN-16375
- sn-2 palmitoyl-lipid 9-desaturase (EC 1.14.19.27): [glycerolipid]-palmitate + reduced ferredoxin [iron-sulfur] cluster + dioxygen + H+ = [glycerolipid]-palmitoleate + oxidized ferredoxin [iron-sulfur] cluster + H2O
   note: natural substrates, generic, protein
   ids: MetaCyc RXN-16382
- hex-5-enoyl-[acyl-carrier protein] acetylenase (EC 1.14.19.40): hexanoyl-[acp] + reduced ferredoxin [iron-sulfur] cluster + dioxygen + H+ = 5-hexynoyl-[acp] + oxidized ferredoxin [iron-sulfur] cluster + H2O
   note: natural substrates, generic, protein
   ids: MetaCyc RXN-16464
-  (EC 1.14.19): (11Z)-tetradecenoyl-CoA + ferrocytochrome b5 + dioxygen + H+ = (10E,12E)-tetradec-10,12-dienoyl-CoA + ferricytochrome b5 + H2O
   note: natural substrates, protein
   ids: MetaCyc RXN-16548
- acyl-[acyl-carrier-protein] 4-desaturase (EC 1.14.19.11): oleoyl-[acp] + reduced ferredoxin [iron-sulfur] cluster + dioxygen + H+ = (4Z,9Z)-octadec-4,9-dienoyl-[acp] + oxidized ferredoxin [iron-sulfur] cluster + H2O
   note: natural substrates, generic, protein
   ids: MetaCyc RXN-17167
- acyl-[acyl-carrier-protein] 4-desaturase (EC 1.14.19.11): palmitoleoyl-[acp] + reduced ferredoxin [iron-sulfur] cluster + dioxygen + H+ = (4Z,9Z)-hexadec-4,9-dienoyl-[acp] + oxidized ferredoxin [iron-sulfur] cluster + H2O
   note: natural substrates, generic, protein
   ids: MetaCyc RXN-17168
-  (EC 1.14.19.M9): C27-mycolipanoyl-CoA + dioxygen + reduced two electron carrier = C27-mycolipenyl-CoA + H2O + oxidized electron carrier
   note: natural substrates, generic
   ids: MetaCyc RXN-17187
- tert-amyl alcohol desaturase (EC 1.14.19.48): butan-2-ol + dioxygen + NADPH + H+ = but-1-en-3-ol + NADP+ + H2O
   note: natural substrates
   ids: MetaCyc RXN-17621
- camalexin synthase (EC 1.14.19.52): 2-(cystein-S-yl)-2-(1H-indol-3-yl)-acetonitrile + dioxygen + reduced [NADPH-hemoprotein reductase] = camalexin + hydrogen cyanide + CO2 + H2O + oxidized [NADPH-hemoprotein reductase]
   note: natural substrates, generic, protein
   ids: MetaCyc RXN-18199
- 1H-pyrrole-2-carbonyl-[peptidyl-carrier protein] chlorinase (EC 1.14.19.56): 1H-pyrrole-2-carbonyl-[PltL prolyl-carrier protein] + chloride + dioxygen + FADH2 = 4,5-dichloro-1H-pyrrole-2-carbonyl-[PltL prolyl-carrier protein] + H2O + FAD
   note: natural substrates, protein
   ids: MetaCyc RXN-19067
- 1H-pyrrole-2-carbonyl-[peptidyl-carrier protein] brominase (EC 1.14.19.57): 1H-pyrrole-2-carbonyl-[Bmp1 prolyl-carrier protein] + bromide + dioxygen + FADH2 = 3,4,5-tribromo-1H-pyrrole-2-carbonyl-[Bmp1 prolyl-carrier protein] + H2O + FAD
   note: natural substrates, protein
   ids: MetaCyc RXN-19072
- flavone synthase II (EC 1.14.19.76): flavanone + reduced [NADPH-hemoprotein reductase] + dioxygen = flavone + oxidized [NADPH-hemoprotein reductase] + H2O
   note: natural substrates, generic, protein
   ids: MetaCyc RXN-19646
- sterol 22-desaturase (EC 1.14.19.41): campesterol + dioxygen + reduced [NADPH-hemoprotein reductase] = brassicasterol + H2O + oxidized [NADPH-hemoprotein reductase]
   note: natural substrates, generic, protein
   ids: MetaCyc RXN-21839
- plasmanylethanolamine desaturase (EC 1.14.19.77): 1-O-(13-methyltetradecyl)-2-O-(13-methyltetradecanoyl)glycero-3-phosphatidylethanolamine + ferrocytochrome b5 + dioxygen + H+ = 1-O-(13-methyl-1-Z-tetradecenyl)-2-O-(13-methyltetradecanoyl)glycero-3-phosphatidylethanolamine + ferricytochrome b5 + H2O
   note: natural substrates, protein
   ids: MetaCyc RXN-22837
- 3beta,22alpha-dihydroxysteroid 3-dehydrogenase (EC 1.14.19.79): 6-deoxo-28-norteasterone + dioxygen + reduced [NADPH-hemoprotein reductase] = 3-dehydro-6-deoxo-28-norteasterone + H2O + oxidized [NADPH-hemoprotein reductase]
   note: natural substrates, generic, protein
   ids: MetaCyc RXN-22863
- 3beta,22alpha-dihydroxysteroid 3-dehydrogenase (EC 1.14.19.79): 28-norteasterone + dioxygen + reduced [NADPH-hemoprotein reductase] = 3-dehydro28-norteasterone + H2O + oxidized [NADPH-hemoprotein reductase]
   note: natural substrates, generic, protein
   ids: MetaCyc RXN-22864
- sn-2 palmitoyl-lipid 9-desaturase (EC 1.14.19.27): 1-acyl 2-stearoyl-[glycerolipid] + reduced ferredoxin [iron-sulfur] cluster + dioxygen + H+ = 1-acyl-2-oleoyl-[glycerolipid] + oxidized ferredoxin [iron-sulfur] cluster + H2O
   note: natural substrates, generic, protein
   ids: MetaCyc RXN-23002
- 3beta,22alpha-dihydroxysteroid 3-dehydrogenase (EC 1.14.19.79): 6-deoxocathasterone + dioxygen + reduced [NADPH-hemoprotein reductase] = (22S)-22-hydroxy-5alpha-campestan-3-one + H2O + oxidized [NADPH-hemoprotein reductase]
   note: natural substrates, generic, protein
   ids: MetaCyc RXN-4228
- secologanin synthase (EC 1.14.19.62): loganate + reduced [NADPH-hemoprotein reductase] + dioxygen = H2O + secologanate + oxidized [NADPH-hemoprotein reductase]
   note: natural substrates, generic, protein
   ids: MetaCyc RXN-4522
- palmitoyl-[glycerolipid] 3-(E)-desaturase (EC 1.14.19.43): a 1-acyl-2-palmitoyl-[glycerolipid] + 2 reduced ferredoxin [iron-sulfur] cluster + O2 + 2 H+ = a 1-acyl-2-[(3E)-hexadec-3-enoyl]-[glycerolipid] + 2 oxidized ferredoxin [iron-sulfur] cluster + 2 H2O
   note: natural substrates, generic
   ids: BRENDA BR51507
- palmitoyl-[glycerolipid] 7-desaturase (EC 1.14.19.42): a 1-acyl-2-palmitoyl-[glycerolipid] + 2 reduced ferredoxin [iron-sulfur] cluster + O2 + 2 H+ = a 1-acyl-2-[(7Z)-hexadec-7-enoyl]-[glycerolipid] + 2 oxidized ferredoxin [iron-sulfur] cluster + 2 H2O
   note: natural substrates, generic
   ids: BRENDA BR51506
- hex-5-enoyl-[acyl-carrier protein] acetylenase (EC 1.14.19.40): hex-5-enoyl-[acyl-carrier protein] + 2 reduced ferredoxin [iron-sulfur] cluster + O2 + 2 H+ = hex-5-ynoyl-[acyl-carrier protein] + 2 oxidized ferredoxin [iron-sulfur] cluster + 2 H2O
   note: natural substrates, generic
   ids: BRENDA BR51504